ribose degradation (RIBOKIN-PWY)

Organism: Pseudomonas aeruginosa PAO1
Source: PAMDB

Proteins
Ribokinase (rbsK, PA1950)

Metabolites
Hydrogen ion; ADP; ATP; α-D-ribofuranose; beta-D-ribofuranose; beta-D-Ribopyranose; α-D-ribose 5-phosphate